Organism: Arabidopsis thaliana
Source: AGRIS AtRegNet

Targets (5):
- 4CL1 (AT1G51680), 4-coumarate:CoA ligase 1: direct, Taylor-Teeples et al. 2014, PMID 25533953
- PHB (AT2G34710), Homeobox-leucine zipper family protein / lipid-binding START domain-containing protein: direct, Taylor-Teeples et al. 2014, PMID 25533953
- CYP98A3 (AT2G40890), cytochrome P450, family 98, subfamily A, polypeptide 3: direct, PMID 25533953
- HCT (AT5G48930), hydroxycinnamoyl-CoA shikimate/quinate hydroxycinnamoyl transferase: direct, Taylor-Teeples et al. 2014, PMID 25533953
- REV (AT5G60690), Homeobox-leucine zipper family protein / lipid-binding START domain-containing protein: direct, Taylor-Teeples et al. 2014, PMID 25533953

Regulon: OBP4 regulon
Regulator gene: AT5G60850, OBF binding protein 4
